NDUFC2: innate immunity interactions
Curated in InnateDB. Organism: Homo sapiens.

- NDUFC2 interacts with ELAVL1 (physical association; NDUFC2 rna). anti bait coimmunoprecipitation, epithelial cell, cervical cancer cell line, PMID 19322201